p-Methoxy-N-methylphenethylamine
Rattus norvegicus, Comparative Toxicogenomics Database, MeSH D003189

P-Methoxy-N-methylphenethylamine results in increased activity of protein:
- Htr1a (PMID 16415902)
- Lck (PMID 27553716)

P-Methoxy-N-methylphenethylamine results in increased secretion of protein:
- Gusb (PMID 9545557)

Interactions in context:
- atractylon inhibits the reaction [p-Methoxy-N-methylphenethylamine results in increased activity of LCK protein] (PMID 27553716)
- damnacanthal inhibits the reaction [p-Methoxy-N-methylphenethylamine results in increased activity of LCK protein] (PMID 27553716)
- pyeongwee-san extract inhibits the reaction [p-Methoxy-N-methylphenethylamine results in increased activity of LCK protein] (PMID 27553716)

Effects on cell and tissue processes:
- 1,2-bis(2-aminophenoxy)ethane N,N,N',N'-tetraacetic acid acetoxymethyl ester inhibits the reaction [p-Methoxy-N-methylphenethylamine affects cellular calcium ion homeostasis], in Peritoneal Cavity, Mast Cells (PMID 27553716)
- atractylon inhibits the reaction [p-Methoxy-N-methylphenethylamine affects cellular calcium ion homeostasis], in Peritoneal Cavity, Mast Cells (PMID 27553716)
- Ketotifen inhibits the reaction [p-Methoxy-N-methylphenethylamine affects cellular calcium ion homeostasis], in Peritoneal Cavity, Mast Cells (PMID 27553716)
- p-Methoxy-N-methylphenethylamine affects cellular calcium ion homeostasis, in Peritoneal Cavity, Mast Cells (PMID 27553716)
- pyeongwee-san extract inhibits the reaction [p-Methoxy-N-methylphenethylamine affects cellular calcium ion homeostasis], in Peritoneal Cavity, Mast Cells (PMID 27553716)
- naringin inhibits the reaction [p-Methoxy-N-methylphenethylamine results in increased histamine secretion], in Peritoneal Cavity, Mast Cells, Cells, Cultured (PMID 24131540)
- Plant Preparations inhibits the reaction [p-Methoxy-N-methylphenethylamine results in increased histamine secretion], in Peritoneal Cavity, Mast Cells, Cells, Cultured (PMID 24131540)
- p-Methoxy-N-methylphenethylamine results in increased histamine secretion, in Peritoneal Cavity, Mast Cells, Cells, Cultured (PMID 24131540)
- atractylon inhibits the reaction [p-Methoxy-N-methylphenethylamine results in increased histamine secretion by mast cell], in Peritoneal Cavity, Mast Cells (PMID 27553716)
- damnacanthal inhibits the reaction [p-Methoxy-N-methylphenethylamine results in increased histamine secretion by mast cell], in Peritoneal Cavity, Mast Cells (PMID 27553716)
- Ketotifen inhibits the reaction [p-Methoxy-N-methylphenethylamine results in increased histamine secretion by mast cell], in Peritoneal Cavity, Mast Cells (PMID 27553716)
- pyeongwee-san extract inhibits the reaction [p-Methoxy-N-methylphenethylamine results in increased histamine secretion by mast cell], in Peritoneal Cavity, Mast Cells (PMID 27553716)
- Calcium affects the reaction [Norepinephrine inhibits the reaction [p-Methoxy-N-methylphenethylamine results in increased histamine secretion mediated by immunoglobulin]], in Mast Cells (PMID 6170595)
- Calcium inhibits the reaction [Kanamycin inhibits the reaction [p-Methoxy-N-methylphenethylamine results in increased histamine secretion mediated by immunoglobulin]], in Mast Cells (PMID 1375658)
- Calcium inhibits the reaction [Streptomycin inhibits the reaction [p-Methoxy-N-methylphenethylamine results in increased histamine secretion mediated by immunoglobulin]], in Mast Cells (PMID 1375658)
- Colchicine inhibits the reaction [p-Methoxy-N-methylphenethylamine results in increased histamine secretion mediated by immunoglobulin], in Mast Cells (PMID 1722415)
- Cromolyn Sodium inhibits the reaction [p-Methoxy-N-methylphenethylamine results in increased histamine secretion mediated by immunoglobulin], in Mast Cells (PMID 9597688)
- Cytochalasin D inhibits the reaction [p-Methoxy-N-methylphenethylamine results in increased histamine secretion mediated by immunoglobulin], in Mast Cells (PMID 1722415)
- Diethylstilbestrol inhibits the reaction [p-Methoxy-N-methylphenethylamine results in increased histamine secretion mediated by immunoglobulin], in Peritoneum, Mast Cells, Cells, Cultured (PMID 6422997)
- Digoxin promotes the reaction [p-Methoxy-N-methylphenethylamine results in increased histamine secretion mediated by immunoglobulin], in Peritoneum, Mast Cells, Cells, Cultured (PMID 7682972)
- Egtazic Acid inhibits the reaction [[Ouabain co-treated with Calcium deficiency] promotes the reaction [p-Methoxy-N-methylphenethylamine results in increased histamine secretion mediated by immunoglobulin]], in Peritoneum, Mast Cells, Cells, Cultured (PMID 6203594)
- Gallic Acid inhibits the reaction [p-Methoxy-N-methylphenethylamine results in increased histamine secretion mediated by immunoglobulin], in Peritoneum, Mast Cells (PMID 10969723)
- Glucose inhibits the reaction [Hydrocortisone inhibits the reaction [p-Methoxy-N-methylphenethylamine results in increased histamine secretion mediated by immunoglobulin]], in Mast Cells, Cells, Cultured (PMID 6199955)
- Hydrocortisone inhibits the reaction [p-Methoxy-N-methylphenethylamine results in increased histamine secretion mediated by immunoglobulin], in Mast Cells, Cells, Cultured (PMID 6199955)
- Isoproterenol promotes the reaction [p-Methoxy-N-methylphenethylamine results in increased histamine secretion mediated by immunoglobulin], in Lung, Mast Cells, Cells, Cultured (PMID 1714621)
- Kanamycin inhibits the reaction [p-Methoxy-N-methylphenethylamine results in increased histamine secretion mediated by immunoglobulin], in Mast Cells (PMID 1375658)
- Lanthanum affects the reaction [p-Methoxy-N-methylphenethylamine results in increased histamine secretion mediated by immunoglobulin], in Peritoneum, Mast Cells, Cells, Cultured (PMID 6203594)
- Lanthanum inhibits the reaction [Digoxin promotes the reaction [p-Methoxy-N-methylphenethylamine results in increased histamine secretion mediated by immunoglobulin]], in Peritoneum, Mast Cells, Cells, Cultured (PMID 7682972)
- Lanthanum inhibits the reaction [[Ouabain co-treated with Calcium deficiency] promotes the reaction [p-Methoxy-N-methylphenethylamine results in increased histamine secretion mediated by immunoglobulin]], in Peritoneum, Mast Cells, Cells, Cultured (PMID 6203594)
- Lanthanum inhibits the reaction [Ouabain promotes the reaction [p-Methoxy-N-methylphenethylamine results in increased histamine secretion mediated by immunoglobulin]], in Peritoneum, Mast Cells, Cells, Cultured (PMID 7682972)
- Lanthanum inhibits the reaction [p-Methoxy-N-methylphenethylamine results in increased histamine secretion mediated by immunoglobulin], in Peritoneum, Mast Cells, Cells, Cultured (PMID 6203594)
- Lithium inhibits the reaction [Digoxin promotes the reaction [p-Methoxy-N-methylphenethylamine results in increased histamine secretion mediated by immunoglobulin]], in Peritoneum, Mast Cells, Cells, Cultured (PMID 7682972)
- Lithium inhibits the reaction [Ouabain promotes the reaction [p-Methoxy-N-methylphenethylamine results in increased histamine secretion mediated by immunoglobulin]], in Peritoneum, Mast Cells, Cells, Cultured (PMID 7682972)
- Nedocromil inhibits the reaction [p-Methoxy-N-methylphenethylamine results in increased histamine secretion mediated by immunoglobulin], in Mast Cells, Cells, Cultured (PMID 10823351)
- Norepinephrine inhibits the reaction [p-Methoxy-N-methylphenethylamine results in increased histamine secretion mediated by immunoglobulin], in Mast Cells (PMID 6170595)
- OR 1958 inhibits the reaction [p-Methoxy-N-methylphenethylamine results in increased histamine secretion mediated by immunoglobulin], in Mast Cells (PMID 15589479)
- orazipone affects the reaction [p-Methoxy-N-methylphenethylamine results in increased histamine secretion mediated by immunoglobulin], in Mast Cells (PMID 15589479)
- [Ouabain co-treated with Calcium deficiency] promotes the reaction [p-Methoxy-N-methylphenethylamine results in increased histamine secretion mediated by immunoglobulin], in Peritoneum, Mast Cells, Cells, Cultured (PMID 6203594)
- Ouabain promotes the reaction [p-Methoxy-N-methylphenethylamine results in increased histamine secretion mediated by immunoglobulin], in Peritoneum, Mast Cells, Cells, Cultured (PMID 7682972)
- p-Methoxy-N-methylphenethylamine results in increased histamine secretion mediated by immunoglobulin, in Mast Cells, Cells, Cultured (PMID 10823351, 1692096, 6199955)
- p-Methoxy-N-methylphenethylamine results in increased histamine secretion mediated by immunoglobulin, in Peritoneum, Mast Cells, Cells, Cultured (PMID 6203594, 6422997, 7682972)
- p-Methoxy-N-methylphenethylamine results in increased histamine secretion mediated by immunoglobulin, in Mast Cells (PMID 1375658, 15589479, 16134060)
- p-Methoxy-N-methylphenethylamine results in increased histamine secretion mediated by immunoglobulin, in Peritoneum, Mast Cells (PMID 10952030, 10969723)
- p-Methoxy-N-methylphenethylamine results in increased histamine secretion mediated by immunoglobulin, in Lung, Mast Cells, Cells, Cultured (PMID 1714621)
- Potassium deficiency promotes the reaction [p-Methoxy-N-methylphenethylamine results in increased histamine secretion mediated by immunoglobulin], in Peritoneum, Mast Cells, Cells, Cultured (PMID 6203594)
- Prednisolone inhibits the reaction [p-Methoxy-N-methylphenethylamine results in increased histamine secretion mediated by immunoglobulin], in Mast Cells, Cells, Cultured (PMID 6199955)
- Streptomycin inhibits the reaction [p-Methoxy-N-methylphenethylamine results in increased histamine secretion mediated by immunoglobulin], in Mast Cells (PMID 1375658)
- Sulfapyridine inhibits the reaction [p-Methoxy-N-methylphenethylamine results in increased histamine secretion mediated by immunoglobulin], in Peritoneum, Mast Cells (PMID 10952030)
- Sulfasalazine inhibits the reaction [p-Methoxy-N-methylphenethylamine results in increased histamine secretion mediated by immunoglobulin], in Mast Cells (PMID 9597688)
- tetracycline CMT-3 inhibits the reaction [p-Methoxy-N-methylphenethylamine results in increased histamine secretion mediated by immunoglobulin], in Mast Cells (PMID 16134060)
- Theophylline inhibits the reaction [p-Methoxy-N-methylphenethylamine results in increased histamine secretion mediated by immunoglobulin], in Mast Cells (PMID 6182749)
- Trifluoperazine inhibits the reaction [p-Methoxy-N-methylphenethylamine results in increased histamine secretion mediated by immunoglobulin], in Mast Cells (PMID 6188703)
- Vinblastine inhibits the reaction [p-Methoxy-N-methylphenethylamine results in increased histamine secretion mediated by immunoglobulin], in Mast Cells (PMID 1722415)
- desloratadine inhibits the reaction [p-Methoxy-N-methylphenethylamine results in increased leukocyte degranulation], in Peritoneum, Mast Cells, Cells, Cultured (PMID 15575942)
- Nedocromil inhibits the reaction [p-Methoxy-N-methylphenethylamine results in increased leukocyte degranulation], in Mast Cells, Cells, Cultured (PMID 10823351)
- p-Methoxy-N-methylphenethylamine results in increased leukocyte degranulation, in Mast Cells (PMID 8548905, 9274987)
- p-Methoxy-N-methylphenethylamine results in increased leukocyte degranulation, in Peritoneum, Mast Cells, Cells, Cultured (PMID 15575942)
- p-Methoxy-N-methylphenethylamine results in increased leukocyte degranulation, in Mast Cells, Cells, Cultured (PMID 10823351)
- linsidomine inhibits the reaction [p-Methoxy-N-methylphenethylamine results in increased leukocyte tethering or rolling], in Venules, Leukocytes (PMID 8548905)
- p-Methoxy-N-methylphenethylamine results in increased leukocyte tethering or rolling, in Venules, Leukocytes (PMID 8548905)
- p-Methoxy-N-methylphenethylamine results in increased leukocyte tethering or rolling, in Mesenteric Veins (PMID 11159720)
- spermine nitric oxide complex inhibits the reaction [p-Methoxy-N-methylphenethylamine results in increased leukocyte tethering or rolling], in Venules, Leukocytes (PMID 8548905)
- p-Methoxy-N-methylphenethylamine results in increased mast cell activation, in Peritoneal Cavity, Mast Cells (PMID 27553716)
- atractylon inhibits the reaction [p-Methoxy-N-methylphenethylamine results in increased mast cell degranulation], in Peritoneal Cavity, Mast Cells (PMID 27553716)
- Ketotifen inhibits the reaction [p-Methoxy-N-methylphenethylamine results in increased mast cell degranulation], in Peritoneal Cavity, Mast Cells (PMID 27553716)
- p-Methoxy-N-methylphenethylamine results in increased mast cell degranulation, in Peritoneal Cavity, Mast Cells (PMID 27553716)
- p-Methoxy-N-methylphenethylamine results in increased mast cell degranulation, in Blood, Cell Line (PMID 27018130)
- pyeongwee-san extract inhibits the reaction [p-Methoxy-N-methylphenethylamine results in increased mast cell degranulation], in Peritoneal Cavity, Mast Cells (PMID 27553716)
- Quercetin promotes the reaction [p-Methoxy-N-methylphenethylamine results in increased mast cell degranulation], in Blood, Cell Line (PMID 27018130)
- Pertussis Toxin inhibits the reaction [[p-Methoxy-N-methylphenethylamine co-treated with Quercetin] results in increased phosphatidylinositol catabolic process], in Basophils, Cell Line, Tumor (PMID 9590266)
- Pertussis Toxin inhibits the reaction [[[p-Methoxy-N-methylphenethylamine co-treated with Quercetin] results in increased phosphatidylinositol catabolic process] which results in increased abundance of Inositol Phosphates], in Basophils, Cell Line, Tumor (PMID 9590266)
- [p-Methoxy-N-methylphenethylamine co-treated with Quercetin] results in increased phosphatidylinositol catabolic process, in Basophils, Cell Line, Tumor (PMID 9590266)
- [[p-Methoxy-N-methylphenethylamine co-treated with Quercetin] results in increased phosphatidylinositol catabolic process] which results in increased abundance of Inositol Phosphates, in Basophils, Cell Line, Tumor (PMID 9590266)
- Calcium deficiency inhibits the reaction [[p-Methoxy-N-methylphenethylamine co-treated with Quercetin] results in increased positive regulation of basophil degranulation], in Basophils, Cell Line, Tumor (PMID 9590266)
- Pertussis Toxin inhibits the reaction [[p-Methoxy-N-methylphenethylamine co-treated with Quercetin] results in increased positive regulation of basophil degranulation], in Basophils, Cell Line, Tumor (PMID 9590266)
- [p-Methoxy-N-methylphenethylamine co-treated with Quercetin] results in increased positive regulation of basophil degranulation, in Basophils, Cell Line, Tumor (PMID 9590266)
- [[p-Methoxy-N-methylphenethylamine co-treated with Quercetin] results in increased positive regulation of basophil degranulation] which results in increased secretion of Serotonin, in Basophils, Cell Line, Tumor (PMID 9590266)
- Ro 31-7549 inhibits the reaction [[p-Methoxy-N-methylphenethylamine co-treated with Quercetin] results in increased positive regulation of basophil degranulation], in Basophils, Cell Line, Tumor (PMID 9590266)
- Tetradecanoylphorbol Acetate promotes the reaction [[p-Methoxy-N-methylphenethylamine co-treated with Quercetin] results in increased positive regulation of basophil degranulation], in Basophils, Cell Line, Tumor (PMID 9590266)
- p-Methoxy-N-methylphenethylamine results in increased positive regulation of mast cell activation, in Basophils, Cell Line, Tumor (PMID 31993675)
- p-Methoxy-N-methylphenethylamine results in increased positive regulation of mast cell activation, in Peritoneum, Mast Cells, Cells, Cultured (PMID 31993675)
- [p-Methoxy-N-methylphenethylamine results in increased positive regulation of mast cell activation] which results in increased secretion of Histamine, in Basophils, Cell Line, Tumor (PMID 31993675)
- [p-Methoxy-N-methylphenethylamine results in increased positive regulation of mast cell activation] which results in increased secretion of Histamine, in Peritoneum, Mast Cells, Cells, Cultured (PMID 31993675)
- p-Methoxy-N-methylphenethylamine results in increased positive regulation of mast cell degranulation, in Peritoneum, Mast Cells (PMID 9590266)
- [p-Methoxy-N-methylphenethylamine co-treated with Quercetin] results in increased positive regulation of release of sequestered calcium ion into cytosol, in Basophils, Cell Line, Tumor (PMID 9590266)
